Caption: TAT, tyrosine aminotransferase; HPDC, 4-hydroxyphenylpyruvate decarboxylase; PO, polyphenol oxidase; TDC, tyrosine decarboxylase; NCS, norcoclaurine synthase; 6OMT, norcoclaurine 6-O-methyltransferase; CNMT, coclaurine N-methyltransferase; MCH, N-methylcoclaurine 3′-hydroxylase; 4′OMT, 3′-hydroxy-N-methylcoclaurine 4′-O-methyltransferase; BBE, berberine bridge enzyme; CHS, cheilanthifoline synthase; STS, stylopine synthase; SMT, scoulerine 9-O-methyltransferase; CAS, canadine synthase; THBO, tetrahydroberberine oxidase; SAS, salutaridine synthase; SalR, salutaridine reductase; SalAT, salutaridinol acetyltransferase; T6ODM, thebaine 6-O-demethylase; COR, codeinone reductase; CODM, codeine 3-O-demethylase.
Paper: Efficient microbial production of stylopine using a Pichia pastoris expression system. Kentaro Hori, et al. Sci Rep. 2016;6:22201. PMC4770593, F1
Pathway figure: Efficient microbial production of stylopine using a Pichia pastoris expression system
